Possible pathogenic pathways of sIBM – multifactorial mechanisms involved
Sporadic inclusion body myositis: the genetic contributions to the pathogenesis. Qiang Gang, et al. Orphanet J Rare Dis. 2014;9:88-88. PMC4071018, F1

Possible pathogenic pathways of sIBM – multifactorial mechanisms involved. An inflammation pathway and a degeneration pathway constitute the two most popular theories for the pathogenesis of sIBM. Ageing is also considered an important factor contributing to mitochondrial dysfunction in result of oxidative stress in the muscle tissue. However, it is still not clear which is the primary cause of the disease, and how these potential pathways interact. Predisposing genes could also contribute to the development and progression of the disease.
